(2E,6E,10E,14E)-geranylfarnesyl diphosphate = fusoxypene B + diphosphate
Rhea reaction RHEA:71983

Left side:
- (2E,6E,10E,14E)-geranylfarnesyl diphosphate [all-trans-pentaprenyl diphosphate(3−)]: CHEBI:57907; formula C25H41O7P2, charge -3; SMILES CC(C)=CCC/C(C)=C/CC/C(C)=C/CC/C(C)=C/CC/C(C)=C/COP(=O)([O-])OP(=O)([O-])[O-]
Right side:
- fusoxypene B: CHEBI:191386; formula C25H40, charge 0; SMILES C=C1CC[C@@]23[C@H](C)CC[C@@H]2[C@@]3(C)[C@@H]2C[C@@H]3[C@H](C(C)C)CC[C@@]3(C)C[C@@H]12
- diphosphate [diphosphate(3−)]: CHEBI:33019; formula HO7P2, charge -3; SMILES O=P([O-])([O-])OP(=O)([O-])O
Reaction SMILES (left to right): CC(C)=CCC/C(C)=C/CC/C(C)=C/CC/C(C)=C/CC/C(C)=C/COP(=O)([O-])OP(=O)([O-])[O-]>>[H][C@]12CC[C@@H](C)[C@]13CCC(=C)[C@]1([H])C[C@]4(C)CC[C@@H](C(C)C)[C@@]4([H])C[C@@]1([H])[C@]23C.O=P([O-])([O-])OP(=O)([O-])O
Status: approved, chemically balanced.

Enzymes curated in Swiss-Prot (1 proteins, 1 organisms):
- Fusarium oxysporum (Fusarium vascular wilt): Fusoxypene synthase (P9WER6; physiological direction left-to-right; experimental; PMID:34085529)

Literature: PMID:34085529
